MNXR169262: reaction in the MetaNetX namespace

Reaction: reduced [NADPH--hemoprotein reductase] + 20-hydroxy-leukotriene B4 + O2 = oxidized [NADPH--hemoprotein reductase] + 20-oxo-leukotriene B4 + 2 H2O
Not balanced or not checked.
Compounds:
- reduced [NADPH--hemoprotein reductase] (MNXM1090405; rheaG:11964)
- 20-hydroxy-leukotriene B4 (MNXM727151; chebi:57460), C20H31O5, charge -1, SMILES O=C([O-])CCC[C@H](O)/C=C\C=C\C=C\[C@H](O)C/C=C\CCCCCO
- O2 (MNXM735438; chebi:15379), O2, charge 0, SMILES O=O
- oxidized [NADPH--hemoprotein reductase] (MNXM1090406; rheaG:11965)
- 20-oxo-leukotriene B4 (MNXM734720; chebi:90720), C20H29O5, charge -1, SMILES O=CCCCC/C=C\C[C@@H](O)/C=C/C=C/C=C\[C@@H](O)CCCC(=O)[O-]
- H2O (WATER; mnx:WATER), H2O, charge 0, SMILES [H]O[H]

The same reaction in each source database:
- Rhea 48668: 20-hydroxy-leukotriene B4 + reduced [NADPH--hemoprotein reductase] + O2 = 20-oxo-leukotriene B4 + oxidized [NADPH--hemoprotein reductase] + 2 H2O + H(+)
